Pathway: spermidine degradation
Organism: Escherichia coli O157:H7

Class: Amine and polyamine degradation

Member: Spermidine N(1)-acetyltransferase, gene speG (Z2571), UniProt P0A952, EC 2.3.1.57
  an alkane-alpha,omega-diamine + acetyl-CoA = an N-acetylalkane-alpha,omega-diamine + CoA + H(+) [RHEA:11116]
  spermidine + acetyl-CoA = N(1)-acetylspermidine + CoA + H(+) [RHEA:28150]
  spermidine + acetyl-CoA = N(8)-acetylspermidine + CoA + H(+) [RHEA:28270]
  spermine + acetyl-CoA = N(1)-acetylspermine + CoA + H(+) [RHEA:33099]
  Location: Cytoplasm
  Function: Involved in the protection against polyamine toxicity by regulating their concentration. Catalyzes the transfer of an acetyl group from acetyl coenzyme A (AcCoA) to the primary amino groups of spermidine to yield N(1)- and N(8)-acetylspermidine. It can also use spermine.
  Evidence for the pathway: by similarity
